Relations of Homo sapiens GZMM in Comparative Toxicogenomics Database, through Pathway Commons

GZMM is affected by Licochalcone B [PMID 33647349]; aflatoxin B1 [PMID 28458013]; aristolochic acid A [PMID 33212167]; cisplatin [PMID 27392435]; paracetamol [PMID 26690555]; urethane [PMID 28818685]; valproic acid [PMID 29154799].